Organism: Homo sapiens
Source: HPA subcellular, main location

Members (2):
- ITGB5, MRPL42

Category: Mitochondria;Plasma membrane